MNXR143676: ubiquinol:oxygen oxidoreductase (non-electrogenic)

Reaction: 2 a ubiquinone (MNXM731777) + 2 H2O (WATER) = O2 (MNXM735438) + 2 Ubiquinol (MNXM90307)
Not balanced or not checked.
Compounds:
- a ubiquinone (MNXM731777; chebi:16389), C14H18O4, charge 0, SMILES COC1=C(OC)C(=O)C(CC=C(C)C)=C(C)C1=O
- H2O (WATER; mnx:WATER), H2O, charge 0, SMILES [H]O[H]
- O2 (MNXM735438; chebi:15379), O2, charge 0, SMILES O=O
- Ubiquinol (MNXM90307; keggC:C00390), C19H28O4, charge 0, SMILES COC1=C(OC)C(O)=C(C/C=C(\C)CCC=C(C)C)C(C)=C1O
EC numbers: 1.10.3.11 (ubiquinol oxidase (non-electrogenic))

The same reaction in each source database:
- KEGG R09504 (ubiquinol:oxygen oxidoreductase (non-electrogenic)): 2 Ubiquinol + Oxygen <=> 2 Ubiquinone + 2 H2O
